cellulose degradation locus of Ruminiclostridium cellulolyticum (PUL0385)
============================================================

Experimentally studied polysaccharide utilization locus (dbCAN-PUL).
Substrate: cellulose
Direction: degradation
Organism: Ruminiclostridium cellulolyticum
Genome: NC_011898.1, 838275-864108
Loci: CCEL_RS03695-CCEL_RS03750  (Ccel_0728-Ccel_0740)
Evidence: ion trap liquid chromatography, mass spectrometry, target decoy database analysis, high performance anion exchange chromatography
PMID: 20013800+8936327
CAZyme families: CBM4|GH9,GH48,GH5_1,GH5_17,GH8,GH9,GH9|CBM3,PL11
Paper: Modulation of cellulosome composition in Clostridium cellulolyticum: adaptation to the polysaccharide environment revealed by proteomic and carbohydrate-active enzyme analyses. 20013800, Proteomics. 2010 Feb;10(3):541-54. doi: 10.1002/pmic.200900311.

Clostridium cellulolyticum is a model mesophilic anaerobic bacterium that efficiently degrades plant cell walls. The recent genome release offers the opportunity to analyse its complete degradation system. A total of 148 putative carbohydrate-active enzymes were identified, and their modular structures and activities were predicted. Among them, 62 dockerin-containing proteins bear catalytic modules from numerous carbohydrate-active enzymes' families and whose diversity reflects the chemical and structural complexity of the plant carbohydrate. The composition of the cellulosomes produced by C. cellulolyticum upon growth on different substrates (cellulose, xylan, and wheat straw) was investigated by LC MS/MS. The majority of the proteins encoded by the cip-cel operon, essential for cellulose degradation, were detected in all cellulosome preparations. In the presence of wheat straw, the natural and most complex of the substrates studied, additional proteins predicted to be involved in hemicellulose degradation were produced. A 32-kb gene cluster encodes the majority of these proteins, all harbouring carbohydrate-binding module 6 or carbohydrate-binding module 22 xylan-binding modules along dockerins. This newly identified xyl-doc gene cluster, specialised in hemicellulose degradation, comes in addition of the cip-cel operon for plant cell wall degradation. Hydrolysis efficiencies determined on the different substrates corroborates the finding that cellulosome composition is adapted to the growth substrate.

Genes in order:

CCEL_RS03700, 4758-6926 (+): CAZyme, GH48
CCEL_RS03705, 7055-8437 (+): CAZyme, GH8
CCEL_RS03710, 8522-10699 (+): CAZyme, GH9 + CBM3
CCEL_RS03715, 10792-13449 (+): CAZyme, CBM4 + GH9
CCEL_RS03720, 13618-14310 (+): cohesin
CCEL_RS03725, 14337-16550 (+): CAZyme, GH9
CCEL_RS03730, 16738-19011 (+): CAZyme, GH9 + CBM3
CCEL_RS03735, 19049-20323 (+): CAZyme, GH5_17
CCEL_RS03740, 20413-21993 (+): CAZyme, GH9
CCEL_RS18235, 22010-22126 (+): hypothetical protein
CCEL_RS03745, 22178-24190 (+): CAZyme, PL11
CCEL_RS03750, 24230-25834 (+): CAZyme, GH5_1